# Extracellular vesicle
Organism: Homo sapiens
Source: UniProt location, location

Members (4):
APOE, HEXD, PHOSPHO1, PMEL